Possible Homo sapiens genes, matched automatically to the figure's text: FYN, JAK2, STAT3

Caption: Aβ induces cell death through the activation of nicotinic acetylcholine receptors, as well as through other receptors. Several different signaling cascades, including the ERK/MAPK pathway and the JNK pathway, have been implicated in the actions of Aβ. Aβ also activates AKT and controls the activity of apoptotic proteins, including BAD, BAX, and BCL2. In addition to apoptosis, these pathways also often induce hyperphosphorylation of the tau microtubule protein, providing a link between Aβ-activation of nAChRs and the formation of neurofibrillary tangles. The concentration and time course of Aβ exposure can determine which of these pathways is activated. In addition, several pathways through which nicotine protects cells from Aβ toxicity have been identified, including the JAK-2/STAT-3 pathway, in which nAChR-mediated activation of Janus kinase 2 is transduced into STAT-3 activation; the PI3K/AKT pathway, which results in inhibition of apoptosis; and the ERK/MAPK pathway, which is activated by the Ras/Raf cascade and controls gene expression through c-Myc. There are also direct actions of nicotine on mitochondrial function as well as on the aggregation of Aβ.
Paper: Nicotinic Acetylcholine Receptor Signalling: Roles in Alzheimer's Disease and Amyloid Neuroprotection. Steven D. Buckingham, et al. Pharmacol Rev. 2009 Mar;61(1):39-61. PMC2830120, F3
Pathway figure: Nicotinic Acetylcholine Receptor Signalling: Roles in Alzheimer's Disease and Amyloid Neuroprotection
